BioModels BIOMD0000000225: Westermark2003_Pancreatic_GlycOsc_basic

Organism: Mammalia
Publication: PMID 12829470
Annotated as: GO:0006096, KEGG map00010

This is the basic model described in eq. 1 of the article:
A model of phosphofructokinase and glycolytic oscillations in the pancreatic beta-cell.
Westermark PO and Lansner A. Biophys J. 2003 Jul;85(1):126-39. PMID: 12829470, doi:10.1016/S0006-3495(03)74460-9
Abstract:
We have constructed a model of the upper part of the glycolysis in the pancreatic beta-cell. The model comprises the enzymatic reactions from glucokinase to glyceraldehyde-3-phosphate dehydrogenase (GAPD). Our results show, for a substantial part of the parameter space, an oscillatory behavior of the glycolysis for a large range of glucose concentrations. We show how the occurrence of oscillations depends on glucokinase, aldolase and/or GAPD activities, and how the oscillation period depends on the phosphofructokinase activity. We propose that the ratio of glucokinase and aldolase and/or GAPD activities are adequate as characteristics of the glucose responsiveness, rather than only the glucokinase activity. We also propose that the rapid equilibrium between different oligomeric forms of phosphofructokinase may reduce the oscillation period sensitivity to phosphofructokinase activity. Methodologically, we show that a satisfying description of phosphofructokinase kinetics can be achieved using the irreversible Hill equation with allosteric modifiers. We emphasize the use of parameter ranges rather than fixed values, and the use of operationally well-defined parameters in order for this methodology to be feasible. The theoretical results presented in this study apply to the study of insulin secretion mechanisms, since glycolytic oscillations have been proposed as a cause of oscillations in the ATP/ADP ratio which is linked to insulin secretion.

Compartments: compartment (size 1)

Species
- GLC: initial 10; fixed; CHEBI:17234; KEGG C00293
- G6P_F6P: initial 3.71728; KEGG C00085; KEGG C00688; CHEBI:15946; CHEBI:17665
- F6P: fixed; CHEBI:15946; KEGG C00085
- FBP: initial 0.00063612; CHEBI:16905; KEGG C00354
- G3P: initial 0; fixed; CHEBI:29052; KEGG C00118

Reactions
1. vgk: GLC => G6P_F6P
   rate = comp * Vgk * (GLC / Sgk)^hGK / (1 + (GLC / Sgk)^hGK)
   KEGG R00771, KEGG R00725
2. vpfk: G6P_F6P => FBP
   modifier: F6P (raises the rate)
   rate = comp * Vpfk * (F6P / Spfk)^(hpfk - (hpfk - hact) * FBP / Sfba / (1 + FBP / Sfba)) / ((F6P / Spfk)^(hpfk - (hpfk - hact) * FBP / Sfba / (1 + FBP / Sfba)) + (1 + (FBP / Xpfk)^hx) / (1 + alpha^(hpfk - (hpfk - hact) * FBP / Sfba / (1 + FBP / Sfba)) * (FBP / Xpfk)^hx))
   KEGG R00756
3. vfba: FBP => G3P
   rate = comp * Vfba * FBP / Sfba / (FBP / Sfba + 1)
   KEGG R01068

Rules and equations
- Vgk = Vgk_min * dw_per_ml / min_to_sec
- Vpfk = Vpfk_min * dw_per_ml / min_to_sec
- Vfba = Vfba_min * dw_per_ml / min_to_sec
- F6P = G6P_F6P * KeqGPI / (1 + KeqGPI)

Parameters
hGK = 1.7; KeqGPI = 0.3; Sgk = 8 mM; Spfk = 4 mM; Sfba = 0.005 mM; Xpfk = 0.01 mM; alpha = 5; hx = 2.5; hpfk = 2.5; hact = 1; sigcorr = 1.5; dw_per_ml = 0.3333 gramm per ml
min_to_sec = 60; Vgk_min = 10 mmole per (min kg); Vpfk_min = 100 mmole per (min kg); Vfba_min = 25 mmole per (min kg)